Curated chemical-gene interactions, Comparative Toxicogenomics Database (part 5 of 6)
Organism: Homo sapiens

- the compound inhibits the reaction [Particulate Matter results in decreased cell population proliferation], in HaCaT Cells (PMID 38456238)
- the compound inhibits the reaction [[TVB-3664 co-treated with trametinib] results in decreased cell population proliferation], in Melanocytes, Cell Line, Tumor (PMID 37072838)
- the compound inhibits the reaction [[Particulate Matter affects cellular calcium ion homeostasis] which results in increased abundance of Calcium], in HaCaT Cells (PMID 38456238)
- ginkgolide B inhibits the reaction [[Palmitic Acid co-treated with the compound] affects cellular iron ion homeostasis], in Hep G2 Cells (PMID 32976958)
- NFE2L2 protein affects the reaction [ginkgolide B inhibits the reaction [[Palmitic Acid co-treated with the compound] affects cellular iron ion homeostasis]], in Hep G2 Cells (PMID 32976958)
- [Palmitic Acid co-treated with the compound] affects cellular iron ion homeostasis, in Hep G2 Cells (PMID 32976958)
- AICA ribonucleotide inhibits the reaction [[the compound affects cellular lipid metabolic process] which results in increased abundance of Lipids], in Hep G2 Cells (PMID 24286368)
- cordycepin inhibits the reaction [[the compound affects cellular lipid metabolic process] which results in increased abundance of Lipids], in Hep G2 Cells (PMID 24286368)
- dorsomorphin inhibits the reaction [cordycepin inhibits the reaction [[the compound affects cellular lipid metabolic process] which results in increased abundance of Lipids]], in Hep G2 Cells (PMID 24286368)
- [the compound affects cellular lipid metabolic process] which results in increased abundance of Lipids, in Hep G2 Cells (PMID 24286368)
- Diosgenin inhibits the reaction [[the compound co-treated with Palmitic Acid] results in decreased cellular metabolic process], in Hep G2 Cells (PMID 39536891)
- [the compound co-treated with Palmitic Acid] results in decreased cellular metabolic process, in Hep G2 Cells (PMID 39536891)
- the compound inhibits the reaction [graphene oxide results in decreased cellular metabolic process], in Human Umbilical Vein Endothelial Cells (PMID 33221320)
- the compound results in decreased cellular metabolic process, in Kidney Tubules, Proximal, Cell Line (PMID 31686351)
- AICA ribonucleotide inhibits the reaction [[the compound affects cellular triglyceride homeostasis] which results in increased abundance of Triglycerides], in Hep G2 Cells (PMID 24286368)
- cordycepin inhibits the reaction [[the compound affects cellular triglyceride homeostasis] which results in increased abundance of Triglycerides], in Hep G2 Cells (PMID 24286368)
- dorsomorphin inhibits the reaction [cordycepin inhibits the reaction [[the compound affects cellular triglyceride homeostasis] which results in increased abundance of Triglycerides]], in Hep G2 Cells (PMID 24286368)
- nuciferine inhibits the reaction [[the compound affects cellular triglyceride homeostasis] which results in increased abundance of Triglycerides], in Hep G2 Cells (PMID 26539118)
- [the compound affects cellular triglyceride homeostasis] which results in increased abundance of Triglycerides, in Hep G2 Cells (PMID 24286368, 26539118)
- PASK protein promotes the reaction [[the compound affects cellular triglyceride homeostasis] which results in increased abundance of Triglycerides], in Hep G2 Cells (PMID 26539118)
- Vitamin E inhibits the reaction [[the compound affects cellular triglyceride homeostasis] which results in increased abundance of Triglycerides], in Hep G2 Cells (PMID 26539118)
- AICA ribonucleotide inhibits the reaction [[the compound affects cholesterol homeostasis] which results in increased abundance of Cholesterol], in Hep G2 Cells (PMID 24286368)
- cordycepin inhibits the reaction [[the compound affects cholesterol homeostasis] which results in increased abundance of Cholesterol], in Hep G2 Cells (PMID 24286368)
- dorsomorphin inhibits the reaction [cordycepin inhibits the reaction [[the compound affects cholesterol homeostasis] which results in increased abundance of Cholesterol]], in Hep G2 Cells (PMID 24286368)
- [the compound affects cholesterol homeostasis] which results in increased abundance of Cholesterol, in Hep G2 Cells (PMID 24286368)
- Benzo(a)pyrene inhibits the reaction [Estradiol inhibits the reaction [[the compound affects cholesterol metabolic process] which results in increased abundance of Cholesterol]], in Hep G2 Cells (PMID 31730885)
- Diosgenin inhibits the reaction [MTOR protein promotes the reaction [[[the compound co-treated with Palmitic Acid] affects cholesterol metabolic process] which results in increased abundance of Cholesterol]], in Hep G2 Cells (PMID 39536891)
- Diosgenin inhibits the reaction [[[the compound co-treated with Palmitic Acid] affects cholesterol metabolic process] which results in increased abundance of Cholesterol], in Hep G2 Cells (PMID 39536891)
- Estradiol inhibits the reaction [[the compound affects cholesterol metabolic process] which results in increased abundance of Cholesterol], in Hep G2 Cells (PMID 31730885)
- ginkgolide B inhibits the reaction [[[Palmitic Acid co-treated with the compound] affects cholesterol metabolic process] which results in increased abundance of Cholesterol], in Hep G2 Cells (PMID 32976958)
- Metformin inhibits the reaction [[the compound affects cholesterol metabolic process] which results in increased abundance of Cholesterol], in Hep G2 Cells (PMID 36592823)
- MTOR protein inhibits the reaction [Diosgenin inhibits the reaction [[[the compound co-treated with Palmitic Acid] affects cholesterol metabolic process] which results in increased abundance of Cholesterol]], in Hep G2 Cells (PMID 39536891)
- MTOR protein promotes the reaction [[[the compound co-treated with Palmitic Acid] affects cholesterol metabolic process] which results in increased abundance of Cholesterol], in Hep G2 Cells (PMID 39536891)
- the compound affects cholesterol metabolic process, in Hep G2 Cells (PMID 31730885, 36592823)
- the compound affects cholesterol metabolic process, in Hepatocytes, Cell Line (PMID 36529352)
- [the compound affects cholesterol metabolic process] which results in increased abundance of Cholesterol, in Hep G2 Cells (PMID 31730885, 36592823)
- [the compound affects cholesterol metabolic process] which results in increased abundance of Cholesterol, in Hepatocytes, Cell Line (PMID 36529352)
- [the compound co-treated with Palmitic Acid] affects cholesterol metabolic process, in Hep G2 Cells (PMID 39536891)
- [[the compound co-treated with Palmitic Acid] affects cholesterol metabolic process] which results in increased abundance of Cholesterol, in Hep G2 Cells (PMID 39536891)
- [Palmitic Acid co-treated with the compound] affects cholesterol metabolic process, in Hep G2 Cells (PMID 32976958)
- [[Palmitic Acid co-treated with the compound] affects cholesterol metabolic process] which results in increased abundance of Cholesterol, in Hep G2 Cells (PMID 32976958)
- qidan inhibits the reaction [[the compound affects cholesterol metabolic process] which results in increased abundance of Cholesterol], in Hep G2 Cells (PMID 36592823)
- [[Vehicle Emissions results in increased abundance of Particulate Matter] which co-treated with the compound] results in decreased cytochrome-c oxidase activity, in Hep G2 Cells, Mitochondria (PMID 31340670)
- nuciferine inhibits the reaction [[the compound affects fatty acid homeostasis] which results in increased abundance of Fatty Acids], in Hep G2 Cells (PMID 26539118)
- [the compound affects fatty acid homeostasis] which results in increased abundance of Fatty Acids, in Hep G2 Cells (PMID 26539118)
- PASK protein promotes the reaction [[the compound affects fatty acid homeostasis] which results in increased abundance of Fatty Acids], in Hep G2 Cells (PMID 26539118)
- Vitamin E inhibits the reaction [[the compound affects fatty acid homeostasis] which results in increased abundance of Fatty Acids], in Hep G2 Cells (PMID 26539118)
- ginkgolide B inhibits the reaction [[[Palmitic Acid co-treated with the compound] affects fatty acid metabolic process] which results in increased abundance of Fatty Acids, Nonesterified], in Hep G2 Cells (PMID 32976958)
- [Palmitic Acid co-treated with the compound] affects fatty acid metabolic process, in Hep G2 Cells (PMID 32976958)
- [[Palmitic Acid co-treated with the compound] affects fatty acid metabolic process] which results in increased abundance of Fatty Acids, Nonesterified, in Hep G2 Cells (PMID 32976958)
- [shuanghuang shengbai affects fatty acid metabolic process] which affects the abundance of the compound, in Lung, Cell Line, Tumor, Serum (PMID 36933457)
- [the compound co-treated with Bezafibrate] results in increased fatty acid oxidation, in Liver, Cell Line, Tumor (PMID 24534255)
- [the compound co-treated with Fenofibrate] results in increased fatty acid oxidation, in Liver, Cell Line, Tumor (PMID 24534255)
- [the compound co-treated with muraglitazar] results in increased fatty acid oxidation, in Liver, Cell Line, Tumor (PMID 24534255)
- [the compound co-treated with Rosiglitazone] results in increased fatty acid oxidation, in Liver, Cell Line, Tumor (PMID 24534255)
- [the compound co-treated with tesaglitazar] results in increased fatty acid oxidation, in Liver, Cell Line, Tumor (PMID 24534255)
- [the compound co-treated with Troglitazone] results in increased fatty acid oxidation, in Liver, Cell Line, Tumor (PMID 24534255)
- [Dexamethasone affects fatty acid transport] results in increased uptake of [the compound co-treated with Palmitic Acid], in Hep G2 Cells (PMID 35589016)
- Mifepristone inhibits the reaction [[Dexamethasone affects fatty acid transport] results in increased uptake of [the compound co-treated with Palmitic Acid]], in Hep G2 Cells (PMID 35589016)
- Metformin inhibits the reaction [[the compound affects glucose metabolic process] which results in decreased abundance of Glucose], in Hep G2 Cells (PMID 36592823)
- Metformin inhibits the reaction [[the compound affects glucose metabolic process] which results in decreased uptake of 2-(N-(7-nitrobenz-2-oxa-1,3-diazol-4-yl)amino)-2-deoxyglucose], in Hep G2 Cells (PMID 36592823)
- the compound affects glucose metabolic process, in Hep G2 Cells (PMID 36592823)
- [the compound affects glucose metabolic process] which results in decreased abundance of Glucose, in Hep G2 Cells (PMID 36592823)
- [the compound affects glucose metabolic process] which results in decreased uptake of 2-(N-(7-nitrobenz-2-oxa-1,3-diazol-4-yl)amino)-2-deoxyglucose, in Hep G2 Cells (PMID 36592823)
- PINK1 protein affects the reaction [[the compound affects glucose metabolic process] which results in decreased abundance of Glucose], in Hep G2 Cells (PMID 36592823)
- qidan inhibits the reaction [[the compound affects glucose metabolic process] which results in decreased abundance of Glucose], in Hep G2 Cells (PMID 36592823)
- qidan inhibits the reaction [[the compound affects glucose metabolic process] which results in decreased uptake of 2-(N-(7-nitrobenz-2-oxa-1,3-diazol-4-yl)amino)-2-deoxyglucose], in Hep G2 Cells (PMID 36592823)
- [the compound co-treated with Dibutyl Phthalate] affects glutathione metabolic process, in Hep G2 Cells (PMID 33508418)
- [[the compound co-treated with Dibutyl Phthalate] affects glutathione metabolic process] which results in decreased abundance of Glutathione, in Hep G2 Cells (PMID 33508418)
- ginkgolide B inhibits the reaction [[Palmitic Acid co-treated with the compound] results in decreased glutathione peroxidase activity], in Hep G2 Cells (PMID 32976958)
- [the compound co-treated with Dibutyl Phthalate] results in decreased glutathione peroxidase activity, in Hep G2 Cells (PMID 33508418)
- [Palmitic Acid co-treated with the compound] results in decreased glutathione peroxidase activity, in Hep G2 Cells (PMID 32976958)
- ginkgolide B inhibits the reaction [[Palmitic Acid co-treated with the compound] results in increased L-aspartate:2-oxoglutarate aminotransferase activity], in Hep G2 Cells (PMID 32976958)
- [Palmitic Acid co-treated with the compound] results in increased L-aspartate:2-oxoglutarate aminotransferase activity, in Hep G2 Cells (PMID 32976958)
- gardenin A inhibits the reaction [[the compound co-treated with Palmitic Acid] results in increased lipid biosynthetic process], in Hep G2 Cells (PMID 28351695)
- MIR192 mRNA affects the reaction [the compound results in increased lipid biosynthetic process], in Hep G2 Cells (PMID 28483554)
- [the compound co-treated with Palmitic Acid] results in increased lipid biosynthetic process, in Hep G2 Cells (PMID 28351695)
- the compound results in increased lipid biosynthetic process, in Hep G2 Cells (PMID 25536389, 28483554)
- [Palmitic Acid co-treated with the compound] affects lipid biosynthetic process, in Hep G2 Cells, Spheroids, Cellular (PMID 38735451)
- [[Palmitic Acid co-treated with the compound] affects lipid biosynthetic process] which results in increased abundance of Lipids, in Hep G2 Cells, Spheroids, Cellular (PMID 38735451)
- [stearic acid co-treated with the compound] affects lipid biosynthetic process, in Liver, Cell Line, Tumor (PMID 32535746)
- [[stearic acid co-treated with the compound] affects lipid biosynthetic process] which results in decreased abundance of Lipids, in Liver, Cell Line, Tumor (PMID 32535746)
- dorsomorphin inhibits the reaction [gastrodin inhibits the reaction [the compound results in increased lipid catabolic process]], in Liver, Cell Line (PMID 26634892)
- gastrodin inhibits the reaction [the compound results in increased lipid catabolic process], in Liver, Cell Line (PMID 26634892)
- ginkgolide B inhibits the reaction [[[Palmitic Acid co-treated with the compound] affects lipid catabolic process] which results in increased abundance of Malondialdehyde], in Hep G2 Cells (PMID 32976958)
- [the compound co-treated with Dibutyl Phthalate] affects lipid catabolic process, in Hep G2 Cells (PMID 33508418)
- [[the compound co-treated with Dibutyl Phthalate] affects lipid catabolic process] which results in increased abundance of Malondialdehyde, in Hep G2 Cells (PMID 33508418)
- the compound inhibits the reaction [fatostatin promotes the reaction [Vemurafenib results in increased lipid catabolic process]], in Skin, Cell Line, Tumor, Mitochondria (PMID 29950559)
- the compound inhibits the reaction [Vemurafenib promotes the reaction [fatostatin results in increased lipid catabolic process]], in Skin, Cell Line, Tumor, Mitochondria (PMID 29950559)
- the compound results in increased lipid catabolic process, in Liver, Cell Line (PMID 26634892)
- [Palmitic Acid co-treated with the compound] affects lipid catabolic process, in Hep G2 Cells (PMID 32976958)
- [[Palmitic Acid co-treated with the compound] affects lipid catabolic process] which results in increased abundance of Malondialdehyde, in Hep G2 Cells (PMID 32976958)
- 4-(4-fluorophenyl)sulfonyl-5-methylthio-2-phenyloxazole analog inhibits the reaction [[Palmitic Acid co-treated with the compound] results in increased lipid droplet formation], in HeLa Cells (PMID 29650965)
- 4-(4-fluorophenyl)sulfonyl-5-methylthio-2-phenyloxazole inhibits the reaction [[Palmitic Acid co-treated with the compound] results in increased lipid droplet formation], in HeLa Cells (PMID 29650965)
- acadesine affects the reaction [[the compound co-treated with Dibutyl Phthalate] affects lipid droplet formation], in Hep G2 Cells (PMID 33508418)
- Ammonium Chloride promotes the reaction [the compound promotes the reaction [[THRA protein co-treated with Triiodothyronine] results in increased lipid droplet formation]], in Hep G2 Cells (PMID 24262987)
- ATG7 protein affects the reaction [4-(4-fluorophenyl)sulfonyl-5-methylthio-2-phenyloxazole analog inhibits the reaction [[Palmitic Acid co-treated with the compound] results in increased lipid droplet formation]], in HeLa Cells (PMID 29650965)
- ATG7 protein affects the reaction [4-(4-fluorophenyl)sulfonyl-5-methylthio-2-phenyloxazole inhibits the reaction [[Palmitic Acid co-treated with the compound] results in increased lipid droplet formation]], in HeLa Cells (PMID 29650965)
- bafilomycin A inhibits the reaction [4-(4-fluorophenyl)sulfonyl-5-methylthio-2-phenyloxazole analog inhibits the reaction [[Palmitic Acid co-treated with the compound] results in increased lipid droplet formation]], in HeLa Cells (PMID 29650965)
- bafilomycin A inhibits the reaction [4-(4-fluorophenyl)sulfonyl-5-methylthio-2-phenyloxazole inhibits the reaction [[Palmitic Acid co-treated with the compound] results in increased lipid droplet formation]], in HeLa Cells (PMID 29650965)
- Benzo(a)pyrene inhibits the reaction [Estradiol inhibits the reaction [the compound results in increased lipid droplet formation]], in Hep G2 Cells (PMID 31730885)
- benzyloxycarbonyltyrosyl-valyl-alanyl-aspartic acid fluoromethyl ketone inhibits the reaction [perfluorodecanoic acid promotes the reaction [the compound results in increased lipid droplet formation]], in Hep G2 Cells (PMID 36423729)
- [Cadmium Chloride results in increased abundance of Cadmium] promotes the reaction [the compound results in increased lipid droplet formation], in Hepatocytes, Cell Line, Transformed (PMID 36602393)
- Chloroquine promotes the reaction [the compound promotes the reaction [[THRA protein co-treated with Triiodothyronine] results in increased lipid droplet formation]], in Hep G2 Cells (PMID 24262987)
- Cholecalciferol inhibits the reaction [Tamoxifen promotes the reaction [the compound results in increased lipid droplet formation]], in Hep G2 Cells (PMID 38191086)
- [Cyclosporine co-treated with Tacrolimus] inhibits the reaction [4-(4-fluorophenyl)sulfonyl-5-methylthio-2-phenyloxazole inhibits the reaction [[Palmitic Acid co-treated with the compound] results in increased lipid droplet formation]], in HeLa Cells (PMID 29650965)
- cyhalothrin promotes the reaction [the compound results in increased lipid droplet formation], in Hepatocytes, Cell Line (PMID 36529352)
- Diosgenin inhibits the reaction [MTOR protein promotes the reaction [[the compound co-treated with Palmitic Acid] results in increased lipid droplet formation]], in Hep G2 Cells (PMID 39536891)
- Diosgenin inhibits the reaction [[the compound co-treated with Palmitic Acid] results in increased lipid droplet formation], in Hep G2 Cells (PMID 39536891)
- Escin inhibits the reaction [[Palmitic Acid co-treated with the compound] results in increased lipid droplet formation], in Hep G2 Cells (PMID 36905866)
- Estradiol inhibits the reaction [the compound results in increased lipid droplet formation], in Hep G2 Cells (PMID 31730885, 38191086)
- ginkgolide B inhibits the reaction [[Palmitic Acid co-treated with the compound] results in increased lipid droplet formation], in Hep G2 Cells (PMID 32976958)
- intybin inhibits the reaction [[[Palmitic Acid co-treated with the compound] results in increased abundance of Fatty Acids, Nonesterified] which results in increased lipid droplet formation], in Hep G2 Cells (PMID 36055749)
- lactucin inhibits the reaction [[[Palmitic Acid co-treated with the compound] results in increased abundance of Fatty Acids, Nonesterified] which results in increased lipid droplet formation], in Hep G2 Cells (PMID 36055749)
- lalistat 2 inhibits the reaction [4-(4-fluorophenyl)sulfonyl-5-methylthio-2-phenyloxazole analog inhibits the reaction [[Palmitic Acid co-treated with the compound] results in increased lipid droplet formation]], in HeLa Cells (PMID 29650965)
- lalistat 2 inhibits the reaction [4-(4-fluorophenyl)sulfonyl-5-methylthio-2-phenyloxazole inhibits the reaction [[Palmitic Acid co-treated with the compound] results in increased lipid droplet formation]], in HeLa Cells (PMID 29650965)
- Metformin inhibits the reaction [cyhalothrin promotes the reaction [the compound results in increased lipid droplet formation]], in Hepatocytes, Cell Line (PMID 36529352)
- Metformin inhibits the reaction [the compound results in increased lipid droplet formation], in Hep G2 Cells (PMID 36592823)
- MTOR protein inhibits the reaction [Diosgenin inhibits the reaction [[the compound co-treated with Palmitic Acid] results in increased lipid droplet formation]], in Hep G2 Cells (PMID 39536891)
- MTOR protein promotes the reaction [[the compound co-treated with Palmitic Acid] results in increased lipid droplet formation], in Hep G2 Cells (PMID 39536891)
- NFE2L2 protein affects the reaction [ginkgolide B inhibits the reaction [[Palmitic Acid co-treated with the compound] results in increased lipid droplet formation]], in Hep G2 Cells (PMID 32976958)
- [the compound co-treated with Dibutyl Phthalate] affects lipid droplet formation, in Hep G2 Cells (PMID 33508418)
- [the compound co-treated with Dichlorodiphenyl Dichloroethylene] results in increased lipid droplet formation, in Liver, Cell Line, Transformed (PMID 38092172)
- [the compound co-treated with Diethylhexyl Phthalate] results in increased lipid droplet formation, in Liver, Cell Line, Transformed (PMID 38092172)
- [the compound co-treated with Palmitic Acid] results in increased lipid droplet formation, in Liver, Cell Line (PMID 37046073)
- [the compound co-treated with Palmitic Acid] results in increased lipid droplet formation, in Hep G2 Cells (PMID 39536891)
- the compound inhibits the reaction [graphene oxide results in decreased lipid droplet formation], in Human Umbilical Vein Endothelial Cells (PMID 33221320)
- the compound promotes the reaction [[THRA protein co-treated with Triiodothyronine] results in increased lipid droplet formation], in Hep G2 Cells (PMID 24262987)
- the compound results in increased lipid droplet formation, in Liver, Cell Line, Tumor (PMID 30611723)
- the compound results in increased lipid droplet formation, in Hep G2 Cells (PMID 31004931, 31730885, 36423729)
- the compound results in increased lipid droplet formation, in Hepatocytes, Cell Line (PMID 36529352)
- the compound results in increased lipid droplet formation, in Hepatocytes, Cell Line, Tumor (PMID 36251517)
- the compound results in increased lipid droplet formation, in Hepatocytes, Cell Line, Transformed (PMID 36602393)
- Orlistat inhibits the reaction [4-(4-fluorophenyl)sulfonyl-5-methylthio-2-phenyloxazole inhibits the reaction [[Palmitic Acid co-treated with the compound] results in increased lipid droplet formation]], in HeLa Cells (PMID 29650965)
- [Palmitic Acid co-treated with the compound] promotes the reaction [2,2',4,4'-tetrabromodiphenyl ether results in increased lipid droplet formation], in THP-1 Cells, Macrophages (PMID 35575305)
- [[Palmitic Acid co-treated with the compound] results in increased abundance of Fatty Acids, Nonesterified] which results in increased lipid droplet formation, in Hep G2 Cells (PMID 36055749)
- [Palmitic Acid co-treated with the compound] results in increased lipid droplet formation, in Liver, Cell Line, Tumor (PMID 30547786)
- [Palmitic Acid co-treated with the compound] results in increased lipid droplet formation, in Hep G2 Cells (PMID 32976958, 36905866, 39778647)
- [Palmitic Acid co-treated with the compound] results in increased lipid droplet formation, in HeLa Cells (PMID 29650965)
- perfluorobutyric acid promotes the reaction [the compound results in increased lipid droplet formation], in Hepatocytes, Cell Line, Tumor (PMID 36251517)
- perfluorodecanoic acid promotes the reaction [the compound results in increased lipid droplet formation], in Hep G2 Cells (PMID 36423729)
- perfluorooctanoic acid promotes the reaction [the compound results in increased lipid droplet formation], in Hepatocytes, Cell Line, Tumor (PMID 36251517)
- perfluorotetradecanoic acid promotes the reaction [the compound results in increased lipid droplet formation], in Hepatocytes, Cell Line, Tumor (PMID 36251517)
- PINK1 protein affects the reaction [the compound results in increased lipid droplet formation], in Hep G2 Cells (PMID 36592823)
- qidan inhibits the reaction [the compound results in increased lipid droplet formation], in Hep G2 Cells (PMID 36592823)
- T 0070907 inhibits the reaction [[Palmitic Acid co-treated with the compound] promotes the reaction [2,2',4,4'-tetrabromodiphenyl ether results in increased lipid droplet formation]], in THP-1 Cells, Macrophages (PMID 35575305)
- Tamoxifen promotes the reaction [the compound results in increased lipid droplet formation], in Hep G2 Cells (PMID 38191086)
- TFEB protein affects the reaction [4-(4-fluorophenyl)sulfonyl-5-methylthio-2-phenyloxazole inhibits the reaction [[Palmitic Acid co-treated with the compound] results in increased lipid droplet formation]], in HeLa Cells (PMID 29650965)
- Metformin inhibits the reaction [[the compound results in increased lipid oxidation] which results in increased abundance of Malondialdehyde], in Hep G2 Cells (PMID 36592823)
- the compound results in increased lipid oxidation, in Hep G2 Cells (PMID 36592823)
- [the compound results in increased lipid oxidation] which results in increased abundance of Malondialdehyde, in Hep G2 Cells (PMID 36592823)
- PINK1 protein affects the reaction [[the compound results in increased lipid oxidation] which results in increased abundance of Malondialdehyde], in Hep G2 Cells (PMID 36592823)
- qidan inhibits the reaction [[the compound results in increased lipid oxidation] which results in increased abundance of Malondialdehyde], in Hep G2 Cells (PMID 36592823)
- [Palmitic Acid co-treated with the compound] results in increased lipid transport involved in lipid storage, in Hep G2 Cells (PMID 30547786)
- [Palmitic Acid co-treated with the compound] promotes the reaction [2,2',4,4'-tetrabromodiphenyl ether results in increased macrophage derived foam cell differentiation], in THP-1 Cells, Macrophages (PMID 35575305)
- T 0070907 inhibits the reaction [[Palmitic Acid co-treated with the compound] promotes the reaction [2,2',4,4'-tetrabromodiphenyl ether results in increased macrophage derived foam cell differentiation]], in THP-1 Cells, Macrophages (PMID 35575305)
- [the compound affects regulation of mitochondrial membrane potential] which results in increased membrane depolarization, in Hep G2 Cells, Mitochondria (PMID 36592823)
- the compound results in increased membrane depolarization, in Hep G2 Cells, Mitochondria (PMID 36592823)
- PINK1 protein affects the reaction [[the compound affects regulation of mitochondrial membrane potential] which results in increased membrane depolarization], in Hep G2 Cells, Mitochondria (PMID 36592823)
- PINK1 protein affects the reaction [the compound results in increased membrane depolarization], in Hep G2 Cells, Mitochondria (PMID 36592823)
- [[Polystyrenes results in increased abundance of Microplastics] which affects metabolic process] which results in decreased abundance of the compound, in Liver, Epithelial Cells, Cell Line, Transformed (PMID 38065500)

Compound: Oleic Acid (MeSH D019301)
